Rex - Streptococcaceae
Streptococcaceae, RegPrecise 3

Biological process: Energy metabolism
Effector: NADH
Regulator family: Rex
Regulator type: Transcription factor
Regulation mode: repressor
Genomes: Streptococcus pyogenes M1 GAS (13 genes); Streptococcus pneumoniae TIGR4 (11 genes); Streptococcus agalactiae 2603V/R (10 genes); Streptococcus mutans UA159 (12 genes); Streptococcus uberis 0140J (11 genes); Lactococcus lactis subsp. cremoris SK11 (6 genes); Lactococcus lactis subsp. lactis Il1403 (7 genes); Streptococcus thermophilus CNRZ1066 (7 genes); Streptococcus mitis B6 (11 genes); Streptococcus sanguinis SK36 (11 genes); Streptococcus suis 05ZYH33 (6 genes); Streptococcus gordonii str. Challis substr. CH1 (9 genes); Streptococcus dysgalactiae subsp. equisimilis GGS_124 (12 genes); Streptococcus equi subsp. zooepidemicus MGCS10565 (13 genes); Streptococcus gallolyticus UCN34 (6 genes)
Most common sites: AAGTTAATCTTTTCACAA, TTGTGAAAAAATTAACAA, AAGTGATAAAATAAACAA, TTGTGAAACTTTTAACAA, ATGTTATAATAGTAACAA, ATGTTGCATTTTTCACAA

Regulated gene orthologs, most conserved first:
- adhE (Alcohol dehydrogenase (EC 1.1.1.1), Fe-dependent; Acetaldehyde dehydrogenase (EC 1.2.1.10)): 14 of 15 genomes (SP_2026, SAG0053, SMU.148, SUB0063, LACR_2457, L13145, str1884, smi_0231, SSA_0068, SSU05_0280, SGO_0113, SDEG_0061, Sez_0043, GALLO_0220)
- rex (Redox-sensitive transcriptional regulator Rex, Rex family): 13 of 15 genomes (SPy1120, SP_1090, SAG1100, SMU.1053, SUB0845, LACR_1156, L71932, str1463, smi_1188, SSA_1216, SSU05_1069, SGO_1228, Sez_1050)
- ldh (L-lactate dehydrogenase (EC 1.1.1.27)): 12 of 15 genomes (SPy1151, SAG0959, SMU.1115, SUB0879, LACR_1455, L0017, smi_1006, SSA_1221, SGO_1232, SDEG_0911, Sez_1022, GALLO_1129)
- eno (Enolase (EC 4.2.1.11)): 10 of 15 genomes (SPy0731, SAG0628, SMU.1247, SUB0655, LACR_0668, L0007, SSA_0886, SDEG_0704, Sez_0774, GALLO_1458)
- fba (Fructose-bisphosphate aldolase class II (EC 4.1.2.13)): 10 of 15 genomes (SP_0605, SMU.99, SUB0330, L0009, str1899, smi_0695, SSA_1992, SSU05_0336, SGO_1745, GALLO_0255)
- pgk (Phosphoglycerate kinase (EC 2.7.2.3)): 10 of 15 genomes (SAG1766, SMU.361, SUB1629, LACR_0248, L0010, SSA_0302, SSU05_0157, SGO_0209, Sez_0272, GALLO_1995)
- adhB1 (Alcohol dehydrogenase (EC 1.1.1.1), Zn-dependent): 9 of 15 genomes (SPy0044, SP_0285, SAG0054, smi_0275, SSA_1917, SSU05_0279, SGO_0565, SDEG_0062, Sez_0046)
- guaA (Glutamine amidotransferase): 9 of 15 genomes (SPy1119, SP_1089, SMU.1054, SUB0844, str1464, smi_1189, SSA_1217, SSU05_1070, Sez_1051)
- forT (Formate/nitrite family of transporters): 9 of 15 genomes (SPy1424, SP_1215, SAG1084, SUB1260, smi_1009, SSA_1098, SGO_1137, SDEG_1466, Sez_0639)
- gap (NAD-dependent glyceraldehyde-3-phosphate dehydrogenase (EC 1.2.1.12)): 8 of 15 genomes (SPy0274, SAG1768, SMU.360, SUB1630, str1788, SSA_2108, SGO_0207, SDEG_1936)
- pncB (Nicotinate phosphoribosyltransferase (EC 2.4.2.11)): 8 of 15 genomes (SPy1653, SP_1421, SMU.464, LACR_1202, L107468, smi_1492, SDEG_1714, Sez_1574)
- tpi (Triosephosphate isomerase (EC 5.3.1.1)): 7 of 15 genomes (SPy0613, SAG0763, SUB0605, str0488, SGO_0762, SDEG_0629, Sez_1321)
- nadE (NAD synthetase (EC 6.3.1.5)): 6 of 15 genomes (SPy1652, SP_1420, SMU.465, smi_1491, SDEG_1713, Sez_1573)
- noxE (NADH oxidase (EC 1.6.99.3)): 6 of 15 genomes (SPy1150, SAG0958, SUB0877, str1281, SDEG_0909, Sez_1023)
- ahpC (Alkyl hydroperoxide reductase protein C (EC 1.11.1.15)): 3 of 15 genomes (SPy2079, SDEG_2053, Sez_0137)
- ahpF (Alkyl hydroperoxide reductase protein F (EC 1.11.1.15)): 2 of 15 genomes (SPy2080, SDEG_2054)
- gapN (Glyceraldehyde-3-phosphate dehydrogenase (NADP) (EC 1.2.1.9)): 2 of 15 genomes (SP_1119, SSA_0774)
- adhB2 (Alcohol dehydrogenase (EC 1.1.1.1), Zn-dependent): 2 of 15 genomes (SP_2055, smi_0203)
- hemH (Ferrochelatase, protoheme ferro-lyase (EC 4.99.1.1)): 2 of 15 genomes (SP_1009, smi_1138)
- frdC (Fumarate reductase): 1 of 15 genomes (SMU.1410)
- frdT (Predicted fumarate permease): 1 of 15 genomes (SMU.1411)
